Ortholog: potassium voltage-gated channel delayed-rectifier subfamily S member 1
KEGG ortholog K04931
Symbol: KCNS1, KV9.1

[Functional classification]
KEGG Orthology (KO) > Brite Hierarchies > Protein families: signaling and cellular processes > Ion channels
Ion channels > Voltage-gated cation channels > Potassium channel, voltage-gated (Kv)

[Genes in model organisms]
Homo sapiens (human): KCNS1
Mus musculus (house mouse): Kcns1
Rattus norvegicus (rat): Kcns1
Danio rerio (zebrafish): si:dkey-43k4.5

[Cross-references]
GO: 0005251
TC: 1.A.1.2.7

[References]
Shepard AR and Rae JL. Electrically silent potassium channel subunits from human lens epithelium. Am J Physiol 277:C412-24 (1999) doi:10.1152/ajpcell.1999.277.3.C412
